Caption: Paradigm shift in the IAOx-dependent auxin biosynthesis pathway: An evolving view. (A) The established paradigm: A linear IAOx-dependent auxin biosynthesis pathway. (B) An emerging view: IAOx-dependent auxin biosynthesis as a complex metabolic network. Abbreviations: CYP79B2/B3, Cytochrome P450 Family 79 Subfamily B Polypeptide 2/3; SUR1, SUPERROOT 1; SUR2, SUPERROOT 2 (CYP83B1); UGT74B1, UDP-Glycosyltransferase 74B1; MYR, Myrosinase; ESP, Epithiospecifier Protein; CYP71B15, Cytochrome P450 Family 71 Subfamily B Polypeptide 15 (PAD3); GGP1, General Regulator of Peptidase 1; GST: Glutathione S-Transferase; CYP71A12/13, Cytochrome P450 Family 71 Subfamily A Polypeptide 12/13; NIT, Nitrilase; IAMH, Indole-3-Acetamide Hydrolase; FAAH, Fatty Acid Amide Hydrolase; AMI1, Amidase 1; TOC64: Translocon of the Outer Membrane of the Chloroplasts 64; Trp, Tryptophan; IAOx, Indole-3-Acetaldoxime; NIE, 1-aci-Nitro-2-Indolyl-Ethane; SAH, S-alkyl-thiohydroximate; IAN, Indole-3-Acetonitrile; GS-IAN, Glutathione Conjugate of Indole-3-Acetonitrile; IAM, Indole-3-Acetamide; IG, Indole Glucosinolate; CAM, Camalexin; IAA, Indole-3-Acetic Acid. All depicted biochemical pathways and molecular structures were drawn based on established knowledge from the cited literature
Paper: The IAOx-Dependent IAA Biosynthesis Pathway: Acquired Insights, Paradigm Shifts, and Unresolved Questions. Ming-Kun Ma, et al. Plants (Basel). 2026 Feb;15(3). PMC12899392, F1
Pathway figure: Paradigm shift in the IAOx-dependent auxin biosynthesis pathway: An evolving view
